Organism: Homo sapiens
Location: Cytoplasmic
General function: Involved in structural molecule activity
Specific function: Tubulin is the major constituent of microtubules. It binds two moles of GTP, one at an exchangeable site on the beta chain and one at a non-exchangeable site on the alpha-chain
Domains: Tubulin (PF00091), Tubulin_C (PF03953)

Associated metabolites:
Guanosine triphosphate

Gene Ontology:
Component: microtubule; protein complex; macromolecular complex
Function: purine nucleotide binding; nucleoside-triphosphatase activity; guanyl nucleotide binding; guanyl ribonucleotide binding; gtp binding; structural molecule activity; gtpase activity; hydrolase activity, acting on acid anhydrides, in phosphorus-containing anhydrides; binding; nucleotide binding; catalytic activity; hydrolase activity; pyrophosphatase activity; hydrolase activity, acting on acid anhydrides
Process: cellular component organization or biogenesis; cellular component organization; cellular component assembly; macromolecular complex assembly; cellular protein complex assembly; microtubule-based process; microtubule-based movement; protein complex assembly; cellular process; protein polymerization

References:
PMID 15164053

Protein: Putative tubulin beta chain-like protein ENSP00000290377 (UniProt A6NKZ8, HMDBP08625)